Etoposide (part 1 of 5)
Homo sapiens, Comparative Toxicogenomics Database, MeSH D005047

Etoposide results in increased expression of mRNA:
- ARHGDIB, AXL, CCS, CEL, CRABP2, DPYSL4, EMP1, EMP3, FADS3, FLNC, GADD45A, GLS2, IER5, ISG15, ITGA2B, KIF1A, KRT80, LGALS7, MR1, NPAS1, PLAU, PLK2, PROCR, RETSAT, RIPPLY3, ROBO3, RRAS, SFN, SLC2A6, SPATA18, STOM, TNFRSF14, TUBA4A (PMID 21527772)
- ABRA, ACE2, ANK1, ATP1B4, AVPR1A, CALM1, CCN2, DUSP4, F11R, FAS, GPNMB, GPX1, KLF5, KRT19, LIF, MIR139, MIR182, MIR34C, MIR4423, MYOT, NQO1, NRG1, PDK4, PDLIM3, POSTN, PRKX, RGCC, SCN4B, STC1, THBS4, TRPV1, ZMAT3 (PMID 29397400)
- AGRN, ANXA4, CEACAM1, EI24, EPM2AIP1, FDXR, MAP2K3, PLK3, SDC1, TAP1, TAX1BP3, TNFSF9, TP53I3, TP53TG1 (PMID 17374387)
- BID, BIRC5, CARD10, LTBR, RIPK2, TNFRSF12A (PMID 19426747)
- BAX, CCND1, CDKN1A, GDF15, MDM2 (PMID 16120219)
- ALDH1A1, FTL, KLF4, POU5F1 (PMID 33969609)
- AREG, EREG, HBEGF, TGFA (PMID 15228094)
- MT-ND4, PPARGC1A, PPARGC1B, TFAM (PMID 26259609)
- ABCB1, MIR135B, MIR196B (PMID 27570640)
- BTG2, PRKAB1, SESN1 (PMID 24211769)
- CYP1A1, CYP1A2, CYP3A4 (PMID 31542801)
- CYP27B1, TP73, VDR (PMID 17716971)
- BBC3, PMAIP1 (PMID 21801448)
- CETP, NR1H3 (PMID 25914138)
- BDNF (PMID 20573984)
- BIRC2 (PMID 14970392)
- CCNG2 (PMID 18754885)
- CXCL8 (PMID 10540334)
- F3 (PMID 12542493)
- FASN (PMID 17089011)
- HIC1 (PMID 19491197)
- PPP1R13L (PMID 17570360)
- RAD52 (PMID 19799994)
- RRM2B (PMID 21704725)
- TNFRSF10B (PMID 15964798)
- TPT1 (PMID 24067374)
- XAF1 (PMID 28507149)
- XRCC1 (PMID 26046675)

Etoposide results in decreased expression of mRNA:
- ATXN1, BLM, BTG3, CCDC51, CDC25A, CHAF1A, COA7, CPT2, FOXJ2, FZD1, GRPEL1, HBP1, INTS15, ISG20L2, KIF20A, KLF6, LHX2, LRRC47, MCM10, MPZL1, MRM2, MSH6, PALB2, PELO, PUS3, RBM34, RFC1, RNF113A, SDHAF1, SLBP, SLC1A5, TFEC, TIPIN, TMEM185B, TOP3A, TOR1A, TRIM38, UTP3, ZBED1, ZBTB24, ZFP36L1, ZNF200, ZNF202, ZNF232, ZNF45, ZNF544 (PMID 24211769)
- ACTA1, ARG2, ATP1A2, CASQ2, CKM, COX6A2, DES, DMD, FHL2, GJA5, IRX4, KCNN2, LDB3, MYH7, MYL2, MYL3, MYOM2, NRAP, PDK1, PYGM, RYR2, SLC8A1, TCAP, UCP2 (PMID 29397400)
- BIRC3, BUB1, BUB1B, CCNA2, CCNB1, CDC25C, CDC45, CDC6, CDKN3, CENPF, MCM2, MCM6, MCM7, MCM8, MYT1, NEK2, TTK (PMID 16120219)
- CAB39, CEBPZ, MAP3K5, NCK2, PRC1, UBE2C (PMID 17374387)
- EGFR, ERBB2, ERBB3, ERBB4 (PMID 15228094)
- ANKRD10, MYC (PMID 21527772)
- IREB2, TFRC (PMID 33969609)
- ACE2 (PMID 32808185)
- BRCA1 (PMID 15607317)
- CEBPA (PMID 19662097)
- CXCL12 (PMID 22363485)
- HAMP (PMID 25633564)
- KITLG (PMID 39531065)
- NRIP1 (PMID 25914138)

Etoposide results in increased expression of protein:
- CDK2, RAD52, RAD54L, XRCC2, XRCC3, XRCC4 (PMID 16417649)
- ALDH1A1, FTL, KLF4, POU5F1 (PMID 33969609)
- BRCA1, NOS2, PTGS2, TP53BP1 (PMID 26259609)
- DAPK1, ETS1, GADD45A (PMID 30177839)
- BAX, MDM2 (PMID 16120219)
- CASP3, FAS (PMID 16192531)
- CCL3, CXCL8 (PMID 10540334)
- CDKN1A, CFLAR (PMID 14601052)
- GDF15, TP53 (PMID 11895857)
- ABCB1 (PMID 15239124)
- AREG (PMID 15228094)
- BBC3 (PMID 25699604)
- BTG2 (PMID 27358234)
- CD274 (PMID 17920123)
- CDKN1B (PMID 17935137)
- CETP (PMID 25914138)
- CYP1A1 (PMID 29471073)
- GLB1 (PMID 39531065)
- H2AX (PMID 22302033)
- PPM1D (PMID 25078064)
- RPS27L (PMID 18056458)
- SOD2 (PMID 10759716)
- SRXN1 (PMID 27982581)
- TP73 (PMID 17716971)
- TXNIP (PMID 18270325)
- XAF1 (PMID 28507149)
- XRCC1 (PMID 26046675)

Etoposide results in increased phosphorylation of protein:
- FOXO1, FOXO3, MDM2 (PMID 17935137)
- AKT1, RPS6 (PMID 23396362)
- MAPK1, MAPK3 (PMID 16014620)
- PRKDC, SP1 (PMID 17441964)
- ATM (PMID 37451322)
- CHEK2 (PMID 21186793)
- H2AX (PMID 20978201)
- MTOR (PMID 27769712)
- SMAD2 (PMID 22363485)
- TP53 (PMID 21801448)
- TPI1 (PMID 20149834)

Etoposide results in decreased expression of protein:
- CCNA2, CCNB1 (PMID 16120219)
- CHUK, IKBKB (PMID 30177839)
- IREB2, TFRC (PMID 33969609)
- CEBPA (PMID 19662097)
- CXCL12 (PMID 22363485)
- EGFR (PMID 15228094)
- MCL1 (PMID 17935137)
- MDM2 (PMID 26259609)
- MMP1 (PMID 18557930)
- MT2A (PMID 28507149)
- NRIP1 (PMID 25914138)
- UBE2C (PMID 27129209)

Etoposide results in increased activity of protein:
- CASP7, CASP9 (PMID 18056177)
- BAK1 (PMID 21745461)
- CASP3 (PMID 10759716)
- CASP8 (PMID 15475000)
- CAT (PMID 25451571)
- HIPK2 (PMID 20573984)
- MAPK12 (PMID 21878638)
- NR1I2 (PMID 25455453)
- TP53 (PMID 16120219)

Etoposide results in increased cleavage of protein:
- BID, CASP8 (PMID 21801448)
- CASP3 (PMID 16014620)
- CASP9 (PMID 12925536)
- PARP1 (PMID 12690110)

Etoposide results in increased degradation of protein:
- AR (PMID 18726991)
- CEBPA (PMID 19662097)
- NFKBIA (PMID 12637521)
- PARP1 (PMID 8840993)

Etoposide affects the expression of protein:
- BAK1, BCL2L1, CASP3, CASP9 (PMID 15215046)

Etoposide results in increased expression of protein modified form:
- DAPK1, MDM2 (PMID 30177839)
- CASP3 (PMID 35065218)
- H2AX (PMID 35690182)

Etoposide results in increased mutagenesis of gene:
- ETV6, IGH, KMT2A, RUNX1 (PMID 28624474)

Etoposide affects the expression of mRNA:
- HLA-A, HLA-B, HLA-E, MR1 (PMID 25811541)

Etoposide affects the localization of protein:
- CYCS (PMID 10759716)
- NR1H2 (PMID 25914138)
- TPP2 (PMID 20643100)

Etoposide results in decreased expression of:
- ARL6IP5 (PMID 19492242)
- MYC (PMID 9454737)

Etoposide results in increased acetylation of protein:
- NABP2 (PMID 26170237)
- TP53 (PMID 20299546)

Etoposide affects the activity of protein:
- TOP2A (PMID 19182879)
- TP53 (PMID 35435491)

Etoposide results in decreased activity of protein:
- TOP2A, TOP2B (PMID 26198043)

Etoposide results in increased expression of protein alternative form:
- AHI1 (PMID 19379585)

Etoposide results in decreased folding of protein:
- BAX (PMID 10620629)

Etoposide results in increased expression of mRNA alternative form:
- CASP2 (PMID 14757846)

Etoposide results in increased splicing of mRNA:
- CASP2 (PMID 14757846)

Etoposide affects the localization of protein alternative form:
- CYREN (PMID 24610814)

Etoposide results in increased activity of promoter:
- FASLG (PMID 10811113)

Etoposide analog affects the localization of protein:
- FBL (PMID 10942594)

Etoposide results in increased expression of:
- FOS (PMID 23824011)

Etoposide results in increased secretion of protein:
- HMGB1 (PMID 27807322)

Etoposide results in increased cleavage of gene:
- KMT2A (PMID 24086652)

Etoposide results in decreased phosphorylation of protein:
- RB1 (PMID 9454737)

Etoposide analog results in decreased activity of protein:
- TOP2A (PMID 21056033)

Etoposide binds to protein:
- TOP2A (PMID 21413765)

Etoposide metabolite results in decreased activity of protein:
- TOP2A (PMID 27533850)

Etoposide metabolite affects the activity of protein:
- TP53 (PMID 35435491)

Etoposide results in increased acetylation of protein mutant form:
- TP53 (PMID 27129209)

Interactions in context:
- ABCB1 exon polymorphism affects the susceptibility to Etoposide (PMID 12969965)
- [Celecoxib results in decreased expression of ABCB1] which results in increased susceptibility to Etoposide (PMID 19562670)
- [[[[Hyaluronic Acid binds to CD44 protein] which results in increased expression of and results in increased activity of EP300 protein] which results in increased acetylation of and results in increased activity of CTNNB1 protein] which results in increased expression of ABCB1 protein] inhibits the reaction [Etoposide results in increased activity of CASP3 protein] (PMID 19047049)
- [[[[Hyaluronic Acid binds to CD44 protein] which results in increased expression of and results in increased activity of EP300 protein] which results in increased acetylation of and results in increased activity of RELA protein] which results in increased expression of ABCB1 protein] inhibits the reaction [Etoposide results in increased activity of CASP3 protein] (PMID 19047049)
- ABCC1 protein affects the susceptibility to Etoposide (PMID 16217747, 9334814)
- ABCC1 protein results in decreased susceptibility to Etoposide (PMID 10900222, 11778547, 15180633)
- ABCC1 results in decreased susceptibility to Etoposide (PMID 15460906)
- [GCLC protein co-treated with GCLM protein] promotes the reaction [ABCC1 protein results in decreased susceptibility to Etoposide] (PMID 10900222)
- GSTP1 protein promotes the reaction [ABCC1 protein results in decreased susceptibility to Etoposide] (PMID 10900222)
- hesperetin inhibits the reaction [ABCC1 protein results in decreased susceptibility to Etoposide] (PMID 16156793)
- [MYCN protein affects the expression of ABCC1 mRNA] which affects the susceptibility to Etoposide (PMID 10348353)
- naringenin inhibits the reaction [ABCC1 protein results in decreased susceptibility to Etoposide] (PMID 16156793)
- Resveratrol inhibits the reaction [ABCC1 protein results in decreased susceptibility to Etoposide] (PMID 16156793)
- Silymarin inhibits the reaction [ABCC1 protein results in decreased susceptibility to Etoposide] (PMID 16156793)
- Tocopherols inhibits the reaction [ABCC1 protein affects the export of Etoposide] (PMID 15617835)
- verlukast inhibits the reaction [ABCC1 protein results in decreased susceptibility to Etoposide] (PMID 15180633, 16156793)
- ABCC2 protein affects the transport of Etoposide (PMID 15751272, 15849751)
- Probenecid promotes the reaction [ABCC2 protein affects the transport of Etoposide] (PMID 15849751)
- ABCC3 protein results in decreased susceptibility to Etoposide (PMID 15884115)
- ABCG2 mutant form inhibits the reaction [ERBB2 results in decreased susceptibility to Etoposide] (PMID 21712253)
- [ERBB2 results in increased expression of ABCG2] which results in decreased susceptibility to Etoposide (PMID 21712253)
- ACADM protein affects the susceptibility to Etoposide (PMID 16217747)
- ACSL3 protein affects the susceptibility to Etoposide (PMID 16217747)
- AHCYL1 protein affects the susceptibility to Etoposide (PMID 16217747)
- AKAP12 protein affects the susceptibility to Etoposide (PMID 16217747)
- AKT1 protein modified form results in increased susceptibility to Etoposide (PMID 17699715)
- Etoposide results in increased phosphorylation of and results in increased activity of AKT1 protein (PMID 17935137)
- NFKB1 protein affects the reaction [Etoposide results in increased phosphorylation of AKT1 protein] (PMID 23396362)
- pepstatin inhibits the reaction [AKT1 protein modified form results in increased susceptibility to Etoposide] (PMID 17699715)
- PTEN protein inhibits the reaction [Etoposide results in increased phosphorylation of and results in increased activity of AKT1 protein] (PMID 17935137)
- [Cyclophosphamide co-treated with Carmustine co-treated with Etoposide] results in decreased activity of ALAD protein (PMID 19162187)
- FTL protein affects the reaction [Etoposide results in increased expression of ALDH1A1 protein] (PMID 33969609)
- ALDH3A1 protein affects the susceptibility to Etoposide (PMID 15905174)
- ALDOC protein affects the susceptibility to Etoposide (PMID 16217747)
- ALPG protein affects the susceptibility to Etoposide (PMID 16217747)
- ALPP protein affects the susceptibility to Etoposide (PMID 16217747)
- ANKRD28 protein affects the susceptibility to Etoposide (PMID 16217747)
- APEX1 protein results in decreased susceptibility to Etoposide (PMID 20856196)
- APOBEC3C protein affects the susceptibility to Etoposide (PMID 16217747)
- calpain inhibitor 2 inhibits the reaction [Etoposide results in increased degradation of AR protein] (PMID 18726991)
- CAST inhibits the reaction [Etoposide results in increased degradation of AR protein] (PMID 18726991)
- Etoposide inhibits the reaction [Androgens results in increased activity of AR protein] (PMID 28377212)
- Etoposide inhibits the reaction [Metribolone results in increased activity of AR protein] (PMID 30818834)
- ARL6IP5 protein results in increased susceptibility to Etoposide (PMID 19492242)
- ARNT protein affects the reaction [Etoposide results in increased expression of FTL protein] (PMID 33969609)
- ASAH1 protein affects the susceptibility to Etoposide (PMID 16217747)
- Etoposide results in increased phosphorylation of and results in increased activity of ATF2 protein (PMID 12663670)
- Etoposide results in increased phosphorylation of and affects the localization of ATM protein (PMID 26259609)
- pifithrin inhibits the reaction [Etoposide results in increased phosphorylation of and affects the localization of ATM protein] (PMID 26259609)
- ATP1A1 protein affects the susceptibility to Etoposide (PMID 16217747)
- ATP6V0A4 protein affects the susceptibility to Etoposide (PMID 16217747)
- ATP7A protein results in decreased susceptibility to Etoposide (PMID 17510416)
- AVPI1 protein affects the susceptibility to Etoposide (PMID 16217747)
- BACE2 protein affects the susceptibility to Etoposide (PMID 16217747)
- BAG2 protein affects the susceptibility to Etoposide (PMID 16217747)
- BAK1 protein results in increased susceptibility to Etoposide (PMID 17688235)
- nimesulide inhibits the reaction [Etoposide results in increased activity of BAK1 protein] (PMID 21745461)
- BAMBI protein affects the susceptibility to Etoposide (PMID 16217747)
- [ABT-737 co-treated with Etoposide] affects the folding of and results in increased activity of BAX protein (PMID 21880625)
- [Cisplatin co-treated with Etoposide] affects the localization of BAX protein (PMID 18676776)
- [Doxorubicin co-treated with Vincristine co-treated with Etoposide co-treated with Mitotane] results in decreased expression of BAX protein (PMID 9815696)
- Etoposide inhibits the reaction [BAX protein binds to BCL2L1 protein] (PMID 10620629)
- Etoposide results in increased activity of and affects the localization of BAX protein (PMID 21745461)
- Etoposide results in increased cleavage of and results in increased expression of BAX protein (PMID 15131059)
- [IL4 protein co-treated with VCAM1 protein] inhibits the reaction [Etoposide results in decreased folding of BAX protein] (PMID 10620629)
- Nicotine inhibits the reaction [[Cisplatin co-treated with Etoposide] affects the localization of BAX protein] (PMID 18676776)
- nimesulide inhibits the reaction [Etoposide results in increased activity of and affects the localization of BAX protein] (PMID 21745461)
- [RASSF1 co-treated with Etoposide] affects the folding of and results in increased activity of BAX protein (PMID 21880625)
- [trigonelline co-treated with Etoposide] results in increased expression of BAX protein (PMID 33148531)
- [VCAM1 protein co-treated with IL4 protein] inhibits the reaction [Etoposide inhibits the reaction [BAX protein binds to BCL2L1 protein]] (PMID 10620629)
- entinostat promotes the reaction [Etoposide results in increased expression of BBC3 protein] (PMID 25699604)
- Etoposide promotes the reaction [entinostat results in increased expression of BBC3 protein] (PMID 25699604)
- Etoposide promotes the reaction [trichostatin A results in increased expression of BBC3 protein] (PMID 25699604)
- Etoposide promotes the reaction [UF010 compound results in increased expression of BBC3 protein] (PMID 25699604)
- TP53 protein modified form inhibits the reaction [Etoposide results in increased expression of BBC3 protein] (PMID 37956312)
- trichostatin A promotes the reaction [Etoposide results in increased expression of BBC3 protein] (PMID 25699604)
- UF010 compound promotes the reaction [Etoposide results in increased expression of BBC3 protein] (PMID 25699604)
- BCL2 protein inhibits the reaction [Etoposide results in increased activity of CASP3 protein] (PMID 8840993)
- BCL2 protein inhibits the reaction [Etoposide results in increased degradation of PARP1 protein] (PMID 8840993)
- BCL2 protein results in decreased susceptibility to [Cisplatin co-treated with Etoposide] (PMID 15917659)
- [Doxorubicin co-treated with Vincristine co-treated with Etoposide co-treated with Mitotane] results in decreased expression of BCL2 protein (PMID 9815696)
- [Etoposide co-treated with Ciprofloxacin] results in decreased expression of BCL2 protein (PMID 12063570)
- [trigonelline co-treated with Etoposide] results in decreased expression of BCL2 protein (PMID 33148531)
- BCL2L1 protein inhibits the reaction [Etoposide results in increased activity of CASP3 protein] (PMID 8840993)
- BCL2L1 protein inhibits the reaction [Etoposide results in increased degradation of PARP1 protein] (PMID 8840993)
- BCL2L1 protein results in decreased susceptibility to [Cisplatin co-treated with Etoposide] (PMID 15917659)
- BCL2L1 protein results in decreased susceptibility to Etoposide (PMID 11468182)
- [[[[Hyaluronic Acid binds to CD44 protein] which results in increased expression of and results in increased activity of EP300 protein] which results in increased acetylation of and results in increased activity of CTNNB1 protein] which results in increased expression of BCL2L1 protein] inhibits the reaction [Etoposide results in increased activity of CASP3 protein] (PMID 19047049)
- [[[[Hyaluronic Acid binds to CD44 protein] which results in increased expression of and results in increased activity of EP300 protein] which results in increased acetylation of and results in increased activity of RELA protein] which results in increased expression of BCL2L1 protein] inhibits the reaction [Etoposide results in increased activity of CASP3 protein] (PMID 19047049)
- BCL2L2 results in decreased susceptibility to Etoposide (PMID 14973057)
- HIPK2 mutant form inhibits the reaction [Etoposide results in increased expression of BDNF mRNA] (PMID 20573984)
- CASP9 mutant form inhibits the reaction [Etoposide results in increased cleavage of BID protein] (PMID 21801448)
- Estradiol inhibits the reaction [Etoposide results in increased expression of BID mRNA] (PMID 19426747)
- BIK protein results in increased susceptibility to Etoposide (PMID 16007125)
- BIN1 protein results in increased susceptibility to Etoposide (PMID 21447800)
- BIN3 protein affects the susceptibility to Etoposide (PMID 16217747)
- BIRC2 protein affects the susceptibility to Etoposide (PMID 16217747)
- BIRC2 protein results in decreased susceptibility to Etoposide (PMID 10815900, 15050749)
- BIRC3 protein results in decreased susceptibility to Etoposide (PMID 15050749)
- [Etoposide co-treated with KN 62] results in decreased expression of BIRC3 protein (PMID 14666661)
- BIRC5 protein inhibits the reaction [FOXO3 protein results in increased susceptibility to Etoposide] (PMID 19211844)
- BIRC5 protein results in decreased susceptibility to [Cisplatin co-treated with Etoposide] (PMID 15917659, 16382892)
- BIRC5 protein results in decreased susceptibility to Etoposide (PMID 16322251, 16364925, 19211844)
- Estradiol inhibits the reaction [Etoposide results in increased expression of BIRC5 mRNA] (PMID 19426747)
- [FOXO3 protein results in decreased expression of BIRC5 protein] which results in increased susceptibility to Etoposide (PMID 19211844)
- BIRC7 protein results in decreased susceptibility to Etoposide (PMID 17437058)
- Etoposide inhibits the reaction [BMP6 protein results in increased expression of HAMP mRNA] (PMID 25633564)
- BRCA1 protein mutant form inhibits the reaction [Etoposide results in increased expression of CDK2 protein] (PMID 16417649)
- BRCA1 protein mutant form inhibits the reaction [Etoposide results in increased expression of RAD52 protein] (PMID 16417649)
- BRCA1 protein mutant form inhibits the reaction [Etoposide results in increased expression of RAD54L protein] (PMID 16417649)
- BRCA1 protein mutant form inhibits the reaction [Etoposide results in increased expression of XRCC2 protein] (PMID 16417649)
- BRCA1 protein mutant form inhibits the reaction [Etoposide results in increased expression of XRCC3 protein] (PMID 16417649)
- BRCA1 protein mutant form inhibits the reaction [Etoposide results in increased expression of XRCC4 protein] (PMID 16417649)
- pifithrin inhibits the reaction [Etoposide results in increased expression of and affects the localization of BRCA1 protein] (PMID 26259609)
- TP53 promotes the reaction [Etoposide results in increased expression of BTG2 protein] (PMID 27358234)
- C1QBP protein results in decreased susceptibility to Etoposide (PMID 25354864)
- C5ORF22 protein affects the susceptibility to Etoposide (PMID 16217747)
- CADPS2 protein affects the susceptibility to Etoposide (PMID 16217747)
- 2-(4-morpholinyl)-8-phenyl-4H-1-benzopyran-4-one inhibits the reaction [CALCA protein results in decreased susceptibility to Etoposide] (PMID 16222118)
- CALCA protein results in decreased susceptibility to Etoposide (PMID 16222118)
- Estradiol inhibits the reaction [Etoposide results in increased expression of CARD10 mRNA] (PMID 19426747)
- 2-(2-amino-3-methoxyphenyl)-4H-1-benzopyran-4-one inhibits the reaction [Etoposide results in increased cleavage of CASP3 protein] (PMID 16014620)
- 3',4'-dihydroxyflavone analog inhibits the reaction [Etoposide results in increased cleavage of CASP3 protein] (PMID 16014620)
- Acetylcysteine inhibits the reaction [Etoposide results in increased cleavage of CASP3 protein] (PMID 16014620)
- Aspirin inhibits the reaction [Etoposide results in increased activity of CASP3 protein] (PMID 21617849)
- benzyloxycarbonyl-leucyl-glutamyl-histidyl-aspartic acid fluoromethyl ketone inhibits the reaction [Etoposide results in increased activity of CASP3 protein] (PMID 18056177)
- benzyloxycarbonyl-valyl-alanyl-aspartyl-fluoromethane inhibits the reaction [Etoposide results in increased cleavage of CASP3 protein] (PMID 30890322)
- [CASP8 co-treated with TP53] affects the reaction [Etoposide results in increased cleavage of CASP3 protein] (PMID 21801448)
- CASP8 mutant form inhibits the reaction [Etoposide results in increased cleavage of CASP3 protein] (PMID 21801448)
- CD40LG protein inhibits the reaction [Etoposide promotes the reaction [CASP3 protein results in increased cleavage of PARP1 protein]] (PMID 16545138)
- CDKN1A mutant form inhibits the reaction [Aspirin inhibits the reaction [Etoposide results in increased activity of CASP3 protein]] (PMID 21617849)
- Dehydroascorbic Acid promotes the reaction [Etoposide results in increased activity of CASP3 protein] (PMID 16951922)
- [Etoposide co-treated with Mifepristone] results in increased activity of CASP3 protein (PMID 30217652)
- Etoposide promotes the reaction [CASP3 protein results in increased cleavage of PARP1 protein] (PMID 16545138)
- Etoposide promotes the reaction [Gold results in increased activity of CASP3 protein] (PMID 19760634)
- Etoposide promotes the reaction [Nanotubes, Carbon results in increased activity of CASP3 protein] (PMID 19760634)
- Etoposide promotes the reaction [Silver results in increased activity of CASP3 protein] (PMID 19760634)
- Etoposide results in increased cleavage of and results in increased activity of CASP3 protein (PMID 17935137, 25447644)
- N-(2-cyclohexyloxy-4-nitrophenyl)methanesulfonamide inhibits the reaction [Etoposide results in increased cleavage of CASP3 protein] (PMID 21745461)
- nimesulide inhibits the reaction [Etoposide results in increased cleavage of CASP3 protein] (PMID 21745461)
- Oxygen deficiency inhibits the reaction [Etoposide results in increased expression of CASP3 protein] (PMID 23144690)
- palbociclib inhibits the reaction [Etoposide results in increased activity of CASP3 protein] (PMID 22302033)
- pifithrin promotes the reaction [Etoposide results in increased activity of CASP3 protein] (PMID 26259609)
- pifithrin promotes the reaction [Etoposide results in increased cleavage of CASP3 protein] (PMID 26259609)
- [RASSF1 co-treated with Etoposide] results in increased cleavage of CASP3 protein (PMID 21880625)
- [STAT1 protein results in increased activity of CASP3 protein] which results in increased susceptibility to Etoposide (PMID 18649362)
- Tetrachlorodibenzodioxin inhibits the reaction [Etoposide results in increased activity of CASP3 protein] (PMID 20299546)
- TMSB4X protein inhibits the reaction [Etoposide results in increased activity of CASP3 protein] (PMID 16364925)
- TP73 mutant form inhibits the reaction [Etoposide results in increased activity of CASP3 protein] (PMID 21801448)
- TP73 mutant form inhibits the reaction [Etoposide results in increased cleavage of CASP3 protein] (PMID 21801448)
- [trigonelline co-treated with Etoposide] results in increased cleavage of CASP3 protein (PMID 33148531)
- Wortmannin promotes the reaction [Etoposide results in increased cleavage of and results in increased activity of CASP3 protein] (PMID 17935137)
- benzyloxycarbonyl-leucyl-glutamyl-histidyl-aspartic acid fluoromethyl ketone inhibits the reaction [Etoposide results in increased activity of CASP7 protein] (PMID 18056177)
- palbociclib inhibits the reaction [Etoposide results in increased activity of CASP7 protein] (PMID 22302033)
- pifithrin promotes the reaction [Etoposide results in increased activity of CASP7 protein] (PMID 26259609)
- [STAT1 protein results in increased activity of CASP7 protein] which results in increased susceptibility to Etoposide (PMID 18649362)
